Type: protein
Organism: Homo sapiens

Curated causal relations that act on it:
Ub:E1 (UBA1 substrate) (complex: UBA1, Ubiquitin) up-regulates the activity of [this protein] by ubiquitination.
  Evidence (PMID 34199813; Homo sapiens): The ubiquitination process is mediated sequentially by three classes of enzymes consisting of a Ub-activating enzyme E1, a Ub-conjugating enzyme E2, and a Ub ligase E3. Ub is first activated by E1 in an adenosine 5′-triphosphate (ATP)-dependent manner t

Ub:E1 (UBA6 substrate) (complex: UBA6, Ubiquitin) up-regulates the activity of [this protein] by ubiquitination.
  Evidence (PMID 34199813; Homo sapiens): The ubiquitination process is mediated sequentially by three classes of enzymes consisting of a Ub-activating enzyme E1, a Ub-conjugating enzyme E2, and a Ub ligase E3. Ub is first activated by E1 in an adenosine 5′-triphosphate (ATP)-dependent manner t

MAPKAPK2 (MAP kinase-activated protein kinase 2) destabilizes [this protein] by phosphorylation at Ser184 (KELARQIsFKAEVNS).
  Evidence (PMID 24020373; Homo sapiens, HeLa cell): Endoplasmic reticulum-associated ubiquitin-conjugating enzyme [this protein] is a novel substrate of MK2 (MAPKAP kinase-2) involved in MK2-mediated TNFα production. These findings strongly suggest that MK2 directly phosphorylates [this protein] at Ser(184) upon p38-activating stress in vivo.

BIRC2 (Baculoviral IAP repeat-containing protein 2) destabilizes [this protein] by ubiquitination.
  Evidence (PMID 28321712; Homo sapiens, HeLa cell): We also found that ubiquitin-ligase (E3), c-IAP1 preferentially interacts with phosphorylated [this protein]. Moreover, we noticed that phosphorylated [this protein] is rapidly degraded by the proteasome during ER stress cell recovery. Taken together, these data suggest that [this protein] and its phosphorylation is important for transient ER stress cell recovery and the phosphorylated [this protein] is degraded by the proteasome.

Regulated entity: UBE2J1
Identifier: Q9Y385
Protein name: Ubiquitin-conjugating enzyme E2 J1